Pathway: CTP biosynthesis via salvage pathway
Organism: Bacillus mycoides (strain KBAB4) (Bacillus weihenstephanensis)

Class: Pyrimidine metabolism

Sub-pathway: CTP from cytidine
Step 1 of 3: Uridine kinase, gene udk (BcerKBAB4_4227), UniProt A9VI01, EC 2.7.1.48
  uridine + ATP = UMP + ADP + H(+) [RHEA:16825]
  cytidine + ATP = CMP + ADP + H(+) [RHEA:24674]
  Location: Cytoplasm
  Evidence for the pathway: by sequence model
